# GAB2
Type: protein
Organism: Homo sapiens
Identifier: Q9UQC2
Protein name: GRB2-associated-binding protein 2

Targets:
- GAB2 up-regulates PI3K (complex) by binding. PMID 24737791
- GAB2 up-regulates PIK3CA by binding. PMID 24737791
- GAB2 up-regulates ARHGAP32 by relocalization. PMID 12819203